Curated chemical-gene interactions, Comparative Toxicogenomics Database
Organism: Mus musculus

Effects on cell and tissue processes:
- the compound results in increased DNA catabolic process, endonucleolytic, in Stomach (PMID 12160896)
- the compound results in increased DNA catabolic process, endonucleolytic, in Colon (PMID 12160896)
- the compound results in increased DNA catabolic process, endonucleolytic, in Lung (PMID 12160896)

Compound: trichlorosucrose (MeSH C026285)
